ZNF731P (Homo sapiens): relations recorded in Comparative Toxicogenomics Database
This database curates links between chemicals and genes. Its gene-to-gene pairs are inferred by rule, often only because both genes are linked to the same chemical, so the cited papers may not show a direct effect.

ZNF731P has its expression controlled by INS [PMID 28628672].
ZNF731P is affected by 3-isobutyl-1-methyl-7H-xanthine [PMID 28628672]; Copper [PMID 20971185]; bisphenol F [PMID 28628672]; copper(II) sulfate [PMID 19549813]; dexamethasone [PMID 28628672]; indometacin [PMID 28628672].